Caption: Schema of multiple pathway targets in CRC described in the review. Also illustrated is the T cell and its multiple points of interaction with CRC cells which can be exploited therapeutically. Arrows refer to agonistic binding while the “—|” symbols refer to inhibition.
Paper: Promising New Agents for Colorectal Cancer. Satya Das, et al. Curr Treat Options Oncol. 2018 May 11;19(6):29-29. PMC6499928, F1
Pathway figure: Schema of multiple pathway targets in CRC described in the review
